Interplay of signaling pathways: cellular dynamics within the pancreatic ductal adenocarcinoma microenvironment
Unraveling the Connection: Pancreatic Cancer Cells and Schwann Cells. Ingrid Garajová, et al. J Clin Med. 2024 Mar;13(6). PMC10971231, F1

Interplay of signaling pathways: cellular dynamics within the pancreatic ductal adenocarcinoma microenvironment. The activation of SCs from a quiescent to an active state is induced by IL6 release from cancer cells. The hypoxic tumor state upregulates GM-CSF, promoting the migration and proliferation of SCs. Reciprocal paracrine signaling is established between cancer cells and SCs, with cancer cells releasing TIMP1 and NGF to influence SCs. Conversely, SCs release TGF-b and L1CAM, impacting cancer cells and contributing to NI. SCs play a multifaceted role by recruiting macrophages through the release of IL33 and CCL2. The CCL2-CCR2 pathway prompts TAMs to emit cathepsin B, thereby promoting nerve injury. TAMs, activated by IL33, release bFGF, establishing a positive feedback loop within the microenvironment. This intricate interplay highlights the dynamic and interconnected nature of cellular communication in the context of PDAC. Abbreviations: SCs, Schwann cells; GM-CSF, granulocyte–macrophage colony-stimulating factor; TIMP1, tissue inhibitor of metalloproteinases 1; NGF, nerve growth factor; TGF-b, transforming growth factor-beta; L1CAM, L1 cell adhesion molecule; NI, neural invasion; CCL2, chemokine ligand 2; TAMs, tumor-associated macrophages; bFGF, basic fibroblast growth factor; and PDAC, pancreatic ductal adenocarcinoma

Text mining of the figure suggests these Homo sapiens genes: IL6, IL33, CCL2, NGF, MMP9, MMP2
